Organism: Homo sapiens
Source: PhosphoSitePlus regulatory sites

Modified sites with a known effect (1):
- S463 phosphorylation: RPRSRSYsSTSIEEA | function: molecular association, regulation | protein binding: AP2A1 (disrupted) | note: Phosphorylation inhibits  during mitosis | PMID 10764745

Protein: REPS2 (RALBP1 associated Eps domain containing 2)
Protein type: Adaptor/scaffold; G protein regulator, misc.
UniProt: Q8NFH8
